Phosphatidylethanolamine biosynthesis in Clostridium acetobutylicum (strain ATCC 824 / DSM 792 / JCM 1419 / IAM 19013 / LMG 5710 / NBRC 13948 / NRRL B-527 / VKM B-1787 / 2291 / W)

Class: Phospholipid metabolism

Sub-pathway: phosphatidylethanolamine from CDP-diacylglycerol
Step 2 of 2: Phosphatidylserine decarboxylase proenzyme 1, gene psd1 (CA_C0031), UniProt Q97N08, EC 4.1.1.65
  a 1,2-diacyl-sn-glycero-3-phospho-L-serine + H(+) = a 1,2-diacyl-sn-glycero-3-phosphoethanolamine + CO2 [RHEA:20828]
  Cofactors: pyruvate
  Location: Cell membrane; Peripheral membrane protein
  Function: Catalyzes the formation of phosphatidylethanolamine (PtdEtn) from phosphatidylserine (PtdSer).
  Evidence for the pathway: by sequence model
Step 2 of 2: Phosphatidylserine decarboxylase proenzyme 2, gene psd2 (CA_C0799), UniProt Q97KW7, EC 4.1.1.65
  a 1,2-diacyl-sn-glycero-3-phospho-L-serine + H(+) = a 1,2-diacyl-sn-glycero-3-phosphoethanolamine + CO2 [RHEA:20828]
  Cofactors: pyruvate
  Location: Cell membrane; Peripheral membrane protein
  Function: Catalyzes the formation of phosphatidylethanolamine (PtdEtn) from phosphatidylserine (PtdSer).
  Evidence for the pathway: by sequence model
